# AARS1
Type: protein
Organism: Homo sapiens
Identifier: P49588
Protein name: Alanine--tRNA ligase, cytoplasmic

Targets:
- AARS1 up-regulates the quantity of AMP (small molecule) by chemical modification. PMID 32314272
- AARS1 up-regulates the quantity of Ala-tRNA(Ala) (small molecule) by chemical modification. PMID 32314272
- AARS1 up-regulates the quantity of diphosphate(3-) (small molecule) by chemical modification. PMID 32314272
- AARS1 down-regulates the quantity of ATP(4-) (small molecule) by chemical modification. PMID 32314272
- AARS1 down-regulates the quantity of alanine (small molecule) by chemical modification. PMID 32314272
- AARS1 down-regulates the quantity of tRNA(Ala) (small molecule) by chemical modification. PMID 32314272